CNOT6: pathway-derived functional interactions
Reactome functional interaction network. Organism: Homo sapiens.

CNOT6 acts on [catalysis, same complex, shared input] EIF4A1, EIF4A2, EIF4A3, EIF4B, EIF4E, EIF4G1, PABPC1, PAIP1.
CNOT6 is acted on by [expression control, same reaction] EP300.
CNOT6 is functionally linked, without direction, to [same complex, same reaction] CNOT9.
CNOT6 is functionally linked, without direction, to [same complex, shared input] BTG2, BTG4, PABPN1L.
CNOT6 is functionally linked, without direction, to [same complex] CNOT1, CNOT10, CNOT11, CNOT2, CNOT3, CNOT4, CNOT7, CNOT8, TNKS1BP1, ZNF335.
CNOT6 is functionally linked, without direction, to [same reaction] ASH2L, DPY30, H3-3A, H3C1, H3C15, H4C1, KDM6A, KMT2C, KMT2D, NCOA3, NCOA6, PAGR1, PAXIP1, POLR2A, POLR2B, POLR2C, POLR2D, POLR2E, POLR2F, POLR2G, POLR2H, POLR2I, POLR2J, POLR2K, POLR2L, RARA, RARG, RBBP5, RXRA, WDR5.